Tyr (MGI:MGI:98880)
Organism: Mus musculus
Type: Gene Ontology causal activity model

Annotated activities:
- Tyr has identical protein binding; input Tyr [physical interaction: PMID 9918801]
- Tyr acts causally upstream of or within pigmentation [mutant phenotype: PMID 13880466]
- Tyr acts causally upstream of or within thymus development [mutant phenotype: PMID 10890980]
- Tyr acts causally upstream of or within melanin biosynthetic process [mutant phenotype: PMID 9548375]
- Tyr acts causally upstream of or within cell population proliferation (acts on population of melanocyte) [mutant phenotype: PMID 9548375]
Other statements:
- Tyr (located in melanosome) [direct assay: PMID 22275436]